B4GALT7 (Homo sapiens): relations recorded in Comparative Toxicogenomics Database
Gene-to-gene relations here were derived automatically, often by joining two papers through a shared chemical. They need not mean that one gene acts on the other.

B4GALT7 has its expression controlled by INS [PMID 28628672].
B4GALT7 is affected by 3-isobutyl-1-methyl-7H-xanthine [PMID 28628672]; Resveratrol [PMID 23557933]; acrolein [PMID 32699268]; alpha-pinene [PMID 32699268]; aristolochic acid A [PMID 33212167]; atrazine [PMID 22378314]; benzo[a]pyrene [PMID 27901495]; bisphenol F [PMID 28628672]; cadmium atom [PMID 24376830, 35301059]; carbamazepine [PMID 25979313]; cobalt dichloride [PMID 19376846]; cyclosporin A [PMID 20106945, 27989131]; cytarabine [PMID 21198554]; dexamethasone [PMID 28628672]; doxorubicin [PMID 29803840]; hydrogen peroxide [PMID 18951874]; indometacin [PMID 28628672]; ochratoxin A [PMID 19287073]; ozone [PMID 32699268]; theophylline [PMID 18951874]; volatile organic compound [PMID 32699268].